MNXR104896: reaction in the MetaNetX namespace

Reaction: Tetramycolyl hexaarabinoside (tdm2 + tdm4 + tre) (Mtb) + 2 H2O = alpha,alpha-trehalose + Trehalose dimycolate (alpha mycolate + methoxymycolate) + Trehalose dimycolate (alpha mycolate + methoxymycolate)
Not balanced or not checked.
Compounds:
- Tetramycolyl hexaarabinoside (tdm2 + tdm4 + tre) (Mtb) (MNXM13014; biggM:tmha5)
- H2O (WATER; mnx:WATER), H2O, charge 0, SMILES [H]O[H]
- alpha,alpha-trehalose (MNXM1364185; chebi:16551), C12H22O11, charge 0, SMILES OC[C@H]1O[C@H](O[C@H]2O[C@H](CO)[C@@H](O)[C@H](O)[C@H]2O)[C@H](O)[C@@H](O)[C@@H]1O
- Trehalose dimycolate (alpha mycolate + methoxymycolate) (MNXM3107; biggM:tdm4)
- Trehalose dimycolate (alpha mycolate + methoxymycolate) (MNXM7827; biggM:tdm2)

The same reaction in each source database:
- BiGG TMHAS5: 2 H2O H2O + Tetramycolyl hexaarabinoside (tdm2 + tdm4 + tre) (Mtb) = Trehalose + Trehalose dimycolate (alpha mycolate + methoxymycolate) + Trehalose dimycolate (alpha mycolate + methoxymycolate)
